Organism: Cloacimonas acidaminovorans (strain Evry)

Member: 3-aminobutyryl-CoA aminotransferase, gene kat (CLOAM0809), UniProt B0VH76, EC 2.6.1.111
  (3S)-3-aminobutanoyl-CoA + 2-oxoglutarate = acetoacetyl-CoA + L-glutamate [RHEA:50936] PMID:21826218
  Cofactors: pyridoxal 5'-phosphate
  Function: 3-aminobutyryl-CoA aminotransferase that acts specifically on coenzyme A (CoA) esters and catalyzes the conversion of 3-aminobutyryl-CoA into acetoacetyl-CoA in an alternative pathway of lysine fermentation.
Member: 3-keto-5-aminohexanoate cleavage enzyme, gene kce (CLOAM0912), UniProt B0VHH0, EC 2.3.1.247
  (5S)-5-amino-3-oxohexanoate + acetyl-CoA = (3S)-3-aminobutanoyl-CoA + acetoacetate [RHEA:31555] PMID:21632536
  Cofactors: Zn(2+)
  Function: Involved in the anaerobic fermentation of lysine. Catalyzes the reversible reaction between 3-keto-5-aminohexanoate (KAH) and acetyl-CoA to form 3-aminobutyryl-CoA and acetoacetate. The reaction involves the deprotonation of KAH, the nucleophilic addition onto acetyl-CoA and the intramolecular transfer of the CoA moiety.
  Evidence for the pathway: curator inference (PMID:21632536)

Pathway: L-lysine degradation via acetate pathway (amino-acid degradation) in Cloacimonas acidaminovorans (strain Evry).
